2,4,6-triphenyl-1-hexene
Mus musculus, Comparative Toxicogenomics Database, MeSH C533342

2,4,6-triphenyl-1-hexene results in decreased expression of mRNA:
- Ahr, Cyp1a1, Cyp1a2, Cyp2b10, Ugt1a1, Ugt1a6a (PMID 18560529)

Interactions in context:
- 2,4,6-triphenyl-1-hexene affects the activity of and affects the localization of AHR protein (PMID 18560529)
- AHR affects the reaction [2,4,6-triphenyl-1-hexene results in increased abundance of Thyroxine] (PMID 18560529)
- AHR gene affects the susceptibility to 2,4,6-triphenyl-1-hexene (PMID 18560529)
